SynGO synapse annotation of Cd44
GO-CAM causal activity model. Organism: Rattus norvegicus.
Rationale: Activity-dependent structural plasticity of dendritic spines is regulated by CD44. Chemical LTP (cLTP) induces massive increase of spine head size. This is suppressed by shRNA-mediated knockdown of CD44 (Fig. 5). The activity-dependent regulation of spine shape may be mediated by differential regulation of small actin cytoskeleton-regulating GTPases RhoA, Rac1, and Cdc42 as shown in a FRET-based assay (Fig. 6).. Experimental description: Primary rat hippocampal cultures were prepared from P0 rat brains as described previously ... (p. 4063/ Cell cultures)

Annotated activities:
1. activity of Cd44 [RNAi, cell-based assay, confocal microscopy, direct assay, pharmacological assay: PMID 27798233]
   part of: regulation of modification of postsynaptic structure (occurs in glutamatergic synapse (part of hippocampal formation)) [PMID 27798233]

Gene products: Cd44